Reaction: DTDP 6 deoxy L mannose + NADP(+) = dTDP-4-dehydro-beta-L-rhamnose + NADPH
Not balanced or not checked.
Compounds:
- DTDP 6 deoxy L mannose (MNXM1092926; biggM:dtdp6dm)
- NADP(+) (MNXM5; chebi:58349), C21H25N7O17P3, charge -3, SMILES NC(=O)C1=CC=C[N+]([C@@H]2O[C@H](COP(=O)([O-])OP(=O)([O-])OC[C@H]3O[C@@H](N4C=NC5=C4N=CN=C5N)[C@H](OP(=O)([O-])[O-])[C@@H]3O)[C@@H](O)[C@H]2O)=C1
- dTDP-4-dehydro-beta-L-rhamnose (MNXM1104310; chebi:62830), C16H22N2O15P2, charge -2, SMILES CC1=CN([C@H]2C[C@H](O)[C@@H](COP(=O)([O-])OP(=O)([O-])O[C@H]3O[C@@H](C)C(=O)[C@@H](O)[C@H]3O)O2)C(=O)NC1=O
- NADPH (MNXM738702; chebi:57783), C21H26N7O17P3, charge -4, SMILES NC(=O)C1=CN([C@@H]2O[C@H](COP(=O)([O-])OP(=O)([O-])OC[C@H]3O[C@@H](N4C=NC5=C4N=CN=C5N)[C@H](OP(=O)([O-])[O-])[C@@H]3O)[C@@H](O)[C@H]2O)C=CC1

The same reaction in each source database:
- BiGG: DTDP-4-dehydro-6-deoxy-L-mannose + H+ + Nicotinamide adenine dinucleotide phosphate - reduced = Nicotinamide adenine dinucleotide phosphate + DTDP 6 deoxy L mannose

Names: DTDP 4 dehydrorhamnose reductase

Source identifiers: BiGG TDPDRR_1
MetaNetX MNXR162927
